SBML model, repository sybila/biodivine-boolean-models: Zerrouk2023 - Large scale computational modeling of the M2 synovial macrophage in rheumatoid arthritis (part 2 of 2)

Publication: PMID 38272919

Created by CaSQ 1.3.0

- AKT1_phosphorylated: level 1 if sa2022 = 1; otherwise 0
   inputs: PI3K (activates)
   Reference hsa04620+5290
- CASP9: level 1 if sa2113 = 1 and sa2024 = 0 and sa2010 = 0; otherwise 0
   inputs: AKT1_phosphorylated (inhibits), XIAP (inhibits), BAX (activates)
   Reference hsa04151+207 Reference hsa04210+331
- AKT1: level 1 if sa2024 = 1; otherwise 0
   inputs: AKT1_phosphorylated (activates)
- RAF1: level 1 if sa2024 = 1 or sa2085 = 1 or sa2223 = 1; otherwise 0
   inputs: AKT1_phosphorylated (activates), PRKCD (activates), HRAS (activates)
   PMID 1437148
   Reference hsa04151+207 Reference hsa04666+5580
- IRF7: level 1 if csa219 = 1 or sa2035 = 1; otherwise 0
   inputs: IKK_complex (activates), OPN (activates)
   Reference hsa04620+9641 Reference hsa04620+1147 Reference hsa04620+6696
- ERK1_phosphorylated_M2 macrophage:nucleus: level 1 if sa1985 = 1; otherwise 0
   inputs: ERK1_phosphorylated_M2 macrophage: cytoplasm (activates)
   PMID 30857244
- MSK1_phosphorylated: level 1 if sa1962 = 1; otherwise 0
   inputs: p38 MAP KINASE_phosphorylated_M2 macrophage:nucleus (activates)
   PMID 28593137
   Reference hsa04668+1432
- cFLIP: level 1 if csa220 = 1; otherwise 0
   inputs: RELA/NFKB1_complex_M2 macrophage:nucleus (activates)
   Reference hsa04064+8837
- ITCH_phosphorylated: level 1 if sa1993 = 1; otherwise 0
   inputs: JNK1_phosphorylated_M2 macrophage: cytoplasm (activates)
   Reference hsa04668+5599
- C/EBPb_phosphorylated: level 1 if sa1962 = 1 or sa1969 = 1 or sa1985 = 1; otherwise 0
   inputs: p38 MAP KINASE_phosphorylated_M2 macrophage:nucleus (activates), CREB1_phosphorylated (activates), ERK1_phosphorylated_M2 macrophage: cytoplasm (activates)
   PMID 29146235
   Reference hsa04668+1432
- ASK1: level 1 if sa2145 = 1; otherwise 0
   inputs: DAXX (activates)
   PMID 10688666
   Reference hsa04210+1616
- Prkcd: level 1 if csa248 = 1 or csa268 = 1; otherwise 0
   inputs: CSF1R/CSF1_complex (activates), CSFR1R/IL34_complex (activates)
   PMID 22216091
- NFAT5_phosphorylated: level 1 if sa1985 = 1 or sa1973 = 1; otherwise 0
   inputs: ERK1_phosphorylated_M2 macrophage: cytoplasm (activates), p38 MAP KINASE_phosphorylated_M2 macrophage: cytoplasm (activates)
   PMID 26788461
- JAG1: level 1 if csa220 = 1 and sa1969 = 1 and sa2043 = 1; otherwise 0
   inputs: RELA/NFKB1_complex_M2 macrophage:nucleus (activates), CREB1_phosphorylated (activates), C/EBPb_phosphorylated (activates)
   Reference hsa04668+182
- BCL3_rna: level 1 if csa220 = 1 and sa2043 = 1 and csa243 = 1; otherwise 0
   inputs: RELA/NFKB1_complex_M2 macrophage:nucleus (activates), C/EBPb_phosphorylated (activates), STAT3/STAT3_complex (activates)
   PMID 12673894
   Reference hsa04668+602
- MMP9: level 1 if csa220 = 1 and sa1969 = 1 and sa2043 = 1; otherwise 0
   inputs: RELA/NFKB1_complex_M2 macrophage:nucleus (activates), CREB1_phosphorylated (activates), C/EBPb_phosphorylated (activates)
   Reference hsa04668+4318
- MMP14: level 1 if csa220 = 1 and sa1969 = 1 and sa2043 = 1; otherwise 0
   inputs: RELA/NFKB1_complex_M2 macrophage:nucleus (activates), CREB1_phosphorylated (activates), C/EBPb_phosphorylated (activates)
   Reference hsa04668+4323
- Vegfc_M2 macrophage: extracellular space: level 1 if sa2435 = 1; otherwise 0
   inputs: Vegfc_M2 macrophage: secreted components (activates)
- CD32a: level 1 if csa243 = 1; otherwise 0
   inputs: STAT3/STAT3_complex (activates)
   PMID 12193690
- Syk_phosphorylated: level 1 if sa2076 = 1 or csa226 = 1 or csa227 = 1 or csa225 = 1; otherwise 0
   inputs: HCK (activates), immune complex/CD16a_complex (activates), immune complex/CD32a_complex (activates), immune complex/CD64_complex (activates)
   PMID 27014261, PMID 9050880
- GAB2_phosphorylated: level 1 if sa2076 = 1; otherwise 0
   inputs: HCK (activates)
   Reference hsa04666+3055
- PLCG2: level 1 if sa2074 = 1 or sa2022 = 1 or csa252 = 1 or csa251 = 1 or csa265 = 1; otherwise 0
   inputs: Syk_phosphorylated (activates), PI3K (activates), VegfR1/Vegfa_complex (activates), VegfR1/vegfb_complex (activates), GNB/GNG_complex (activates)
   PMID 11103941
   Reference hsa04666+6850 Reference hsa04666+5290 Reference hsa04062+2782
- DAG_simple_molecule: level 1 if sa2081 = 1 and sa2080 = 1; otherwise 0
   inputs: PIP2_simple_molecule (activates), PLCG2 (activates)
- IP3_simple_molecule: level 1 if sa2081 = 1 and sa2080 = 1; otherwise 0
   inputs: PIP2_simple_molecule (activates), PLCG2 (activates)
- PRKCD: level 1 if sa2082 = 1; otherwise 0
   inputs: DAG_simple_molecule (activates)
   Reference hsa04666+5580
- SHIP1: level 1 if csa229 = 1; otherwise 0
   inputs: immune complex/CD32b_complex (activates)
   Reference hsa04666+2213
- BCL2_M2 macrophage:mitochondrion membrane: level 1 if sa2005 = 1; otherwise 0
   inputs: Bcl2_rna (activates)
- BCL2_M2 macrophage:mitochondrion membrane_active: level 1 if sa2089 = 1 and sa2091 = 0 and sa2139 = 0 and csa232 = 0; otherwise 0
   inputs: BCL2_M2 macrophage:mitochondrion membrane (activates), BAD (inhibits), Bim (inhibits), RXRa/NUR77_complex (inhibits)
   Reference hsa04151+572 Reference hsa04151+6256 Reference hsa04210+10018
- CASP3: level 1 if sa2174 = 1 or sa2026 = 1; otherwise 0
   inputs: CASP8 (activates), CASP9 (activates)
   Reference hsa04620+841 Reference hsa04210+331
- CASP7: level 1 if sa2174 = 1 or sa2026 = 1; otherwise 0
   inputs: CASP8 (activates), CASP9 (activates)
   Reference hsa04620+841 Reference hsa04210+331
- TRAF1_rna: level 1 if csa220 = 1 and sa2047 = 1; otherwise 0
   inputs: RELA/NFKB1_complex_M2 macrophage:nucleus (activates), NFAT5_phosphorylated (activates)
   PMID 22312110
   Reference hsa04064+7185
- MMP3: level 1 if csa220 = 1 and sa1969 = 1 and sa2043 = 1; otherwise 0
   inputs: RELA/NFKB1_complex_M2 macrophage:nucleus (activates), CREB1_phosphorylated (activates), C/EBPb_phosphorylated (activates)
   Reference hsa04668+4314
- CCL20: level 1 if csa220 = 1 and sa2043 = 1 and sa1969 = 1; otherwise 0
   inputs: RELA/NFKB1_complex_M2 macrophage:nucleus (activates), C/EBPb_phosphorylated (activates), CREB1_phosphorylated (activates)
   Reference hsa04668+6364
- CSF1_M2 macrophage: extracellular space: level 1 if sa2441 = 1; otherwise 0
   inputs: CSF1_M2 macrophage: secreted components (activates)
- BAX: level 1 if sa2090 = 0 and sa2129 = 0 and sa3809 = 0; otherwise 0
   inputs: BCL2_M2 macrophage:mitochondrion membrane_active (inhibits), BCL2L1 (inhibits), mcl1 (inhibits)
   Reference hsa04210+581
- apoptosis_M2_macrophage_phenotype: level 1 if (sa2174 = 1 or sa2094 = 1 or sa2096 = 1 or sa2127 = 1 or sa2139 = 1 or sa2439 = 1 or csa262 = 1 or csa232 = 1) and sa2090 = 0 and sa3809 = 0 and sa2129 = 0; otherwise 0
   inputs: CASP8 (activates), CASP3 (activates), CASP7 (activates), p53_phosphorylated_M2 macrophage: cytoplasm (activates), Bim (activates), FASL_M2 macrophage: secreted components (activates), NLRP3 INFLAMMASOME_complex (activates), RXRa/NUR77_complex (activates), BCL2_M2 macrophage:mitochondrion membrane_active (inhibits), mcl1 (inhibits), BCL2L1 (inhibits)
- angiogenesis_signal_phenotype: level 1 if sa2035 = 1 or sa2435 = 1 or sa2443 = 1 or sa2444 = 1; otherwise 0
   inputs: OPN (activates), Vegfc_M2 macrophage: secreted components (activates), VEGFa_M2 macrophage: secreted components (activates), Vegfb_M2 macrophage: secreted components (activates)
- inflammation_signal_phenotype: level 1 if (csa228 = 1 or sa2106 = 1 or sa2015 = 1 or sa1970 = 1 or sa2034 = 1 or csa220 = 1 or sa2436 = 1 or sa2802 = 1 or sa3155 = 1 or sa2885 = 1) and sa2170 = 0 and sa3184 = 0 and sa2437 = 0 and sa2518 = 0; otherwise 0
   inputs: C5a/C5aR1_complex (activates), CCL20 (activates), COX2_rna (activates), IL15 (activates), IRF7 (activates), RELA/NFKB1_complex_M2 macrophage:nucleus (activates), PPARg_rna (inhibits), TGFB1_M2 macrophage: secreted components (inhibits), IL23_M2 macrophage: secreted components (activates), IL10_M2 macrophage: secreted components (inhibits), CCL18 (activates), ARRB2 (inhibits), SEMA4A_M2 macrophage: secreted components (activates), sema7a (activates)
- Matrix degradation_signal_phenotype: level 1 if (sa2103 = 1 or sa2065 = 1 or sa2060 = 1 or sa3146 = 1) and sa2658 = 0; otherwise 0
   inputs: MMP3 (activates), MMP14 (activates), MMP9 (activates), col4a3 (inhibits), PDGFC (activates)
- T cells activation_signal_phenotype: level 1 if sa2441 = 1 or sa2802 = 1 or sa3787 = 1; otherwise 0
   inputs: CSF1_M2 macrophage: secreted components (activates), CCL18 (activates), CD86 (activates)
- proliferation/survival_M2_macrophage_phenotype: level 1 if (sa2010 = 1 or sa2036 = 1 or sa1962 = 1 or sa2129 = 1 or sa2126 = 1 or sa1969 = 1 or sa3184 = 1 or sa2039 = 1 or sa2056 = 1 or sa2435 = 1 or sa2441 = 1 or sa2442 = 1 or sa2443 = 1 or sa2444 = 1 or sa2304 = 1 or sa2238 = 1) and sa2151 = 0; otherwise 0
   inputs: XIAP (activates), ERK1_phosphorylated_M2 macrophage:nucleus (activates), p38 MAP KINASE_phosphorylated_M2 macrophage:nucleus (activates), BCL2L1 (activates), MDM2_phosphorylated (activates), CREB1_phosphorylated (activates), TGFB1_M2 macrophage: secreted components (activates), p15_rna (inhibits), cFLIP (activates), BCL3_rna (activates), Vegfc_M2 macrophage: secreted components (activates), CSF1_M2 macrophage: secreted components (activates), IL8_M2 macrophage: secreted components (activates), VEGFa_M2 macrophage: secreted components (activates), Vegfb_M2 macrophage: secreted components (activates), HBGEF (activates), cMyc_phosphorylated (activates)
- MDM2_phosphorylated: level 1 if sa2024 = 1; otherwise 0
   inputs: AKT1_phosphorylated (activates)
   Reference hsa04151+207
- p53_phosphorylated_M2 macrophage: cytoplasm: level 1 if sa2179 = 1 and sa2126 = 0; otherwise 0
   inputs: p53 (activates), MDM2_phosphorylated (inhibits)
   Reference hsa04010+7157 Reference hsa04115+4193
- BCL2L1: level 1 if sa2091 = 0 and sa2139 = 0; otherwise 0
   inputs: BAD (inhibits), Bim (inhibits)
   Reference hsa04151+598 Reference hsa04210+10018
- Mcl1_rna: level 1 if sa1969 = 1; otherwise 0
   inputs: CREB1_phosphorylated (activates)
- FOXO1: level 1 if sa2024 = 0 and sa3809 = 0; otherwise 0
   inputs: AKT1_phosphorylated (inhibits), mcl1 (inhibits)
   Reference hsa04151+207
- Bim: level 1 if sa2135 = 1; otherwise 0
   inputs: FOXO1 (activates)
   Reference hsa04151+10018
- c-Myc_rna: level 1 if csa243 = 1 and csa235 = 0; otherwise 0
   inputs: STAT3/STAT3_complex (activates), RBL1/E2F4/DP1_complex (inhibits)
   Reference hsa04630+4609 Reference hsa04350+4609 Reference hsa04550+9314 Reference hsa04310+4609
- TGFB1_M2 macrophage: extracellular space: level 1 if sa3184 = 1; otherwise 0
   inputs: TGFB1_M2 macrophage: secreted components (activates)
- DAXX: level 1 if csa223 = 1 or csa263 = 1; otherwise 0
   inputs: TGFBR1/TGFBR2/TGFB1_complex (activates), FASL/FAS_complex (activates)
   Reference hsa04010+7046 Reference hsa04210+355
- SMAD2_phosphorylated: level 1 if csa233 = 1 and csa223 = 1 and sa3807 = 0; otherwise 0
   inputs: SMAD2/SARA_complex (activates), TGFBR1/TGFBR2/TGFB1_complex (activates), SMAD7 (inhibits)
   PMID 31416681
   Reference hsa04350+7046
- SARA: level 1 if csa233 = 1 and csa223 = 1 and sa3807 = 0; otherwise 0
   inputs: SMAD2/SARA_complex (activates), TGFBR1/TGFBR2/TGFB1_complex (activates), SMAD7 (inhibits)
   PMID 31416681
   Reference hsa04350+7046
- p15_rna: level 1 if sa2135 = 1; otherwise 0
   inputs: FOXO1 (activates)
   Reference hsa04350+1030
- IL10_M2 macrophage: extracellular space: level 1 if sa2437 = 1; otherwise 0
   inputs: IL10_M2 macrophage: secreted components (activates)
- STAT3: level 1 if sa3790 = 1 or csa459 = 1 or sa3788 = 1; otherwise 0
   inputs: JAK1 (activates), JAK1/TYK2_complex (activates), JAK2 (activates)
   PMID 27734410, PMID 16622035, PMID 22215012
   Reference hsa04630+6774
- IL23_M2 macrophage: extracellular space: level 1 if sa2436 = 1; otherwise 0
   inputs: IL23_M2 macrophage: secreted components (activates)
- klf4: level 1 if csa243 = 1; otherwise 0
   inputs: STAT3/STAT3_complex (activates)
   PMID 31221664
- PPARg_rna: level 1 if sa2043 = 1; otherwise 0
   inputs: C/EBPb_phosphorylated (activates)
   PMID 24904744
- CASP8: level 1 if sa2292 = 1; otherwise 0
   inputs: FADD (activates)
   Reference hsa04620+8772
- p53: level 1 if sa2238 = 1; otherwise 0
   inputs: cMyc_phosphorylated (activates)
   PMID 9858526
- cFLIP_ubiquitinated: level 1 if sa2039 = 1 and sa2041 = 1; otherwise 0
   inputs: cFLIP (activates), ITCH_phosphorylated (activates)
   PMID 31443721
   Reference hsa04668+83737
- IL6_rna: level 1 if sa2166 = 1 and sa1969 = 1 and csa220 = 1 and sa2047 = 1; otherwise 0
   inputs: klf4 (activates), CREB1_phosphorylated (activates), RELA/NFKB1_complex_M2 macrophage:nucleus (activates), NFAT5_phosphorylated (activates)
   Reference hsa04620+3569 Reference hsa04668+K05405 Reference hsa04024+5594
- IFNa_rna: level 1 if sa2034 = 1; otherwise 0
   inputs: IRF7 (activates)
   Reference hsa04668+602
- IFNb_rna: level 1 if sa2034 = 1; otherwise 0
   inputs: IRF7 (activates)
   Reference hsa04620+3661 Reference hsa04620+3665
- IL12_rna: level 1 if csa220 = 1; otherwise 0
   inputs: RELA/NFKB1_complex_M2 macrophage:nucleus (activates)
   PMID 7565674, PMID 11955951
   Reference hsa04620+3592 Reference hsa04620+3663
- Shc_phosphorylated: level 1 if csa223 = 1 or csa250 = 1 or sa2300 = 1 or sa3788 = 1 or csa459 = 1; otherwise 0
   inputs: TGFBR1/TGFBR2/TGFB1_complex (activates), VegfR2/vegfc/nrp2_complex (activates), Src (activates), JAK2 (activates), JAK1/TYK2_complex (activates)
   PMID 22420375, PMID 9405464, PMID 21536546
   Reference hsa04917+6464
- Grb2: level 1 if sa2218 = 1 or csa248 = 1 or csa268 = 1 or csa292 = 1; otherwise 0
   inputs: Shc_phosphorylated (activates), CSF1R/CSF1_complex (activates), CSFR1R/IL34_complex (activates), vegfc/vegfr3_complex (activates)
   PMID 22420375, PMID 22215012
   Reference hsa04010+2885
- SOS1: level 1 if sa2220 = 1; otherwise 0
   inputs: Grb2 (activates)
   PMID 22420375
- HRAS: level 1 if sa2222 = 1 or csa249 = 1 or csa380 = 1; otherwise 0
   inputs: SOS1 (activates), EFNB1/EPHB1_complex (activates), GAS6/MERTK_complex (activates)
   PMID 26617336, PMID 18797510, PMID 33562150
- IL4: level 1 if csa243 = 1 and csa256 = 1; otherwise 0
   inputs: STAT3/STAT3_complex (activates), STAT6/STAT6_complex (activates)
   PMID 31481496
   Reference hsa04658+3565
- CD32b_rna: level 1 if csa243 = 1; otherwise 0
   inputs: STAT3/STAT3_complex (activates)
   PMID 12193690
- cMyc: level 1 if sa2142 = 1; otherwise 0
   inputs: c-Myc_rna (activates)
- cMyc_phosphorylated: level 1 if sa2236 = 1 and sa1985 = 1; otherwise 0
   inputs: cMyc (activates), ERK1_phosphorylated_M2 macrophage: cytoplasm (activates)
   PMID 29679908
- VEGFa_M2 macrophage: extracellular space: level 1 if sa2443 = 1; otherwise 0
   inputs: VEGFa_M2 macrophage: secreted components (activates)
- Vegfb_M2 macrophage: extracellular space: level 1 if sa2444 = 1; otherwise 0
   inputs: Vegfb_M2 macrophage: secreted components (activates)
- Vegfa_rna: level 1 if sa2047 = 1 and csa220 = 1 and sa2043 = 1 and csa243 = 1; otherwise 0
   inputs: NFAT5_phosphorylated (activates), RELA/NFKB1_complex_M2 macrophage:nucleus (activates), C/EBPb_phosphorylated (activates), STAT3/STAT3_complex (activates)
   PMID 27520842, PMID 16007214
   Reference hsa04668+7424
- IL4R: level 1 if csa256 = 1; otherwise 0
   inputs: STAT6/STAT6_complex (activates)
   Reference hsa04658+3566
- STAT6: level 1 if sa3790 = 1 or csa459 = 1; otherwise 0
   inputs: JAK1 (activates), JAK1/TYK2_complex (activates)
   PMID 7721895
- TAK1_phosphorylated: level 1 if csa223 = 1; otherwise 0
   inputs: TGFBR1/TGFBR2/TGFB1_complex (activates)
   PMID 22641218
- Dvl1: level 1 if csa258 = 1 or csa400 = 1; otherwise 0
   inputs: FZD5/LRP5/wnt5a_complex (activates), WNT5B/FZD1/LRP5_complex (activates)
   PMID 21903638
   Reference hsa04310+1855
- Rac1: level 1 if sa2266 = 1 and csa288 = 0 and sa3270 = 0 and csa398 = 0; otherwise 0
   inputs: Dvl1 (activates), NRP1/PLXNA1/sema3A_complex (inhibits), RHOA (inhibits), SEMA4/PLXNB2/MET_complex (inhibits)
   PMID 19671746, PMID 17604107
   Reference hsa04360+5879 Reference hsa04360+5879
- CTNNB1: level 1 if csa259 = 1 and sa2266 = 1; otherwise 0
   inputs: GSK3b/APC/AXIN1/CTNNB1/CK1A_complex (activates), Dvl1 (activates)
   Reference hsa04310+1855
- TCF/LEF: level 1 if sa2273 = 0; otherwise 0
   inputs: NLK_phosphorylated (inhibits)
   Reference hsa04310+51701
- NLK_phosphorylated: level 1 if sa2263 = 1; otherwise 0
   inputs: TAK1_phosphorylated (activates)
   Reference hsa04310+6885
- FN1: level 1 if csa261 = 1; otherwise 0
   inputs: CTNNB1/TCF/LEF_complex (activates)
   PMID 10409747
- NLRP3: level 1 if csa220 = 1; otherwise 0
   inputs: RELA/NFKB1_complex_M2 macrophage:nucleus (activates)
   PMID 31036962
- IL18_M2 macrophage: cytoplasm: level 1 if sa2047 = 1; otherwise 0
   inputs: NFAT5_phosphorylated (activates)
   PMID 21629436
- IL18_M2 macrophage: cytoplasm_active: level 1 if sa2286 = 1 and csa262 = 1; otherwise 0
   inputs: IL18_M2 macrophage: cytoplasm (activates), NLRP3 INFLAMMASOME_complex (activates)
   PMID 31036962
- IL1B: level 1 if csa262 = 1; otherwise 0
   inputs: NLRP3 INFLAMMASOME_complex (activates)
   PMID 31036962
- FAS: level 1 if sa3808 = 1; otherwise 0
   inputs: p53_phosphorylated_M2 macrophage:nucleus (activates)
   Reference hsa04668+355
- FADD: level 1 if csa263 = 1; otherwise 0
   inputs: FASL/FAS_complex (activates)
   Reference hsa04210+355
- IL8_M2 macrophage: extracellular space: level 1 if sa2442 = 1; otherwise 0
   inputs: IL8_M2 macrophage: secreted components (activates)
- GNAI3: level 1 if (csa264 = 1 or csa274 = 1) and csa266 = 1; otherwise 0
   inputs: GNB/GNG/GNAI3_complex (activates), CXCR1/IL8_complex (activates), CCL21/CCR7_complex (activates)
   Reference hsa04062+1230
- Src: level 1 if sa2299 = 1; otherwise 0
   inputs: GNAI3 (activates)
- Vegfc_M2 macrophage: secreted components: level 1 if csa220 = 1 and sa2043 = 1 and sa2047 = 1 and csa243 = 1 and sa1969 = 1; otherwise 0
   inputs: RELA/NFKB1_complex_M2 macrophage:nucleus (activates), C/EBPb_phosphorylated (activates), NFAT5_phosphorylated (activates), STAT3/STAT3_complex (activates), CREB1_phosphorylated (activates)
   PMID 27520842, PMID 16007214
   Reference hsa04668+7424
- IL23_M2 macrophage: secreted components: level 1 if csa220 = 1; otherwise 0
   inputs: RELA/NFKB1_complex_M2 macrophage:nucleus (activates)
   PMID 21515794
- IL10_M2 macrophage: secreted components: level 1 if csa243 = 1 and sa2166 = 1 and sa2043 = 1 and sa2135 = 1; otherwise 0
   inputs: STAT3/STAT3_complex (activates), klf4 (activates), C/EBPb_phosphorylated (activates), FOXO1 (activates)
   PMID 25187566, PMID 27413250, PMID 29146235, PMID 25420919
- FASL_M2 macrophage: secreted components: level 1 if sa2135 = 1; otherwise 0
   inputs: FOXO1 (activates)
- CSF1_M2 macrophage: secreted components: level 1 if csa220 = 1 and sa2043 = 1; otherwise 0
   inputs: RELA/NFKB1_complex_M2 macrophage:nucleus (activates), C/EBPb_phosphorylated (activates)
   Reference hsa04668+1435
- IL8_M2 macrophage: secreted components: level 1 if csa220 = 1; otherwise 0
   inputs: RELA/NFKB1_complex_M2 macrophage:nucleus (activates)
   Reference hsa04064+3576 Reference hsa04620+3576 Reference hsa04620+3663
- VEGFa_M2 macrophage: secreted components: level 1 if sa2248 = 1; otherwise 0
   inputs: Vegfa_rna (activates)
- Vegfb_M2 macrophage: secreted components: level 1 if sa2047 = 1 and csa220 = 1 and sa1969 = 1 and sa2043 = 1 and csa243 = 1; otherwise 0
   inputs: NFAT5_phosphorylated (activates), RELA/NFKB1_complex_M2 macrophage:nucleus (activates), CREB1_phosphorylated (activates), C/EBPb_phosphorylated (activates), STAT3/STAT3_complex (activates)
   PMID 27520842, PMID 16007214
- ARRB2: level 1 if csa277 = 1; otherwise 0
   inputs: CXCL13/ACKR4_complex (activates)
   PMID 22457824, PMID 24319779
- CD84: level 1 if sa2043 = 1; otherwise 0
   inputs: C/EBPb_phosphorylated (activates)
   Chea : TF binding sites profiles
- NFKBIE: level 1 if csa286 = 1 and csa284 = 1; otherwise 0
   inputs: RELA/NFKB1/NFKBIE_complex (activates), IKK1/IKK2_complex (activates)
- IKK2_phosphorylated: level 1 if sa2573 = 1; otherwise 0
   inputs: PRKCQ (activates)
   PMID 10648602
- PRKCQ: level 1 if sa2574 = 1; otherwise 0
   inputs: SH2D1A (activates)
   PMID 20668219
- smad1_phosphorylated: level 1 if csa326 = 1; otherwise 0
   inputs: ARI/ARII/bmp6_complex (activates)
   Reference hsa04350+4086
- sema7a: level 1 if sa2043 = 1; otherwise 0
   inputs: C/EBPb_phosphorylated (activates)
   Chea : TF binding sites profiles
- EDA: level 1 if sa1969 = 1; otherwise 0
   inputs: CREB1_phosphorylated (activates)
   Chea : TF binding sites profiles
- PDGFC: level 1 if sa2043 = 1; otherwise 0
   inputs: C/EBPb_phosphorylated (activates)
   Chea : TF binding sites profiles
- SEMA4A_M2 macrophage: secreted components: level 1 if sa2043 = 1; otherwise 0
   inputs: C/EBPb_phosphorylated (activates)
   Chea : TF binding sites profiles
- RHOA: level 1 if csa389 = 1 or sa3326 = 1; otherwise 0
   inputs: GNA12/GNA13_complex (activates), ARHGEF12 (activates)
   PMID 17604107
   Reference hsa04360+387
- PTPN6: level 1 if csa395 = 1 or csa228 = 1; otherwise 0
   inputs: HLA-B/LILRB1_complex (activates), C5a/C5aR1_complex (activates)
   Reference hsa04662+10288
- SYK: level 1 if sa3301 = 0; otherwise 0
   inputs: PTPN6 (inhibits)
   Reference hsa04662+6850
- PIK3AP1_phosphorylated: level 1 if sa3303 = 1; otherwise 0
   inputs: SYK (activates)
   Reference hsa04662+118788
- ARHGEF12: level 1 if csa398 = 1; otherwise 0
   inputs: SEMA4/PLXNB2/MET_complex (activates)
   Reference hsa04360+23365
- CXCL16: level 1 if csa220 = 1; otherwise 0
   inputs: RELA/NFKB1_complex_M2 macrophage:nucleus (activates)
   PMID 33880989
- MIF: level 1 if sa1969 = 1; otherwise 0
   inputs: CREB1_phosphorylated (activates)
   Chea : TF binding sites profiles
- SEMA4A_M2 macrophage: extracellular space: level 1 if sa3155 = 1; otherwise 0
   inputs: SEMA4A_M2 macrophage: secreted components (activates)
- ICOSLG: level 1 if sa1969 = 1; otherwise 0
   inputs: CREB1_phosphorylated (activates)
   Chea : TF binding sites profiles
- CD86: level 1 if csa243 = 1; otherwise 0
   inputs: STAT3/STAT3_complex (activates)
   Chea : TF binding sites profiles
- JAK2: level 1 if csa381 = 1 or csa274 = 1; otherwise 0
   inputs: PRL/PRLR_complex (activates), CCL21/CCR7_complex (activates)
   Reference hsa04917+3717
- JAK1: level 1 if csa308 = 1 or csa311 = 1; otherwise 0
   inputs: LIFR/IL6ST/CTF1_complex (activates), IL11Ra/IL6ST/IL11_complex (activates)
   Reference hsa04630+3977
- PTK2: level 1 if csa296 = 1; otherwise 0
   inputs: ITGB1/ITGA1/col4a_complex (activates)
   Reference hsa04151+5747
- TRAF3IP2_phosphorylated: level 1 if csa317 = 1; otherwise 0
   inputs: IL17Ra/IL17Rc/IL17F_complex (activates)
   Reference hsa04657+23765
- TRAF6_ubiquitinated: level 1 if sa3796 = 1 and sa3810 = 0; otherwise 0
   inputs: TRAF3IP2_phosphorylated (activates), CYLD (inhibits)
   PMID 29950522, PMID 18634786
   Reference hsa04657+10758
- proliferation/survival_signal_phenotype: level 1 if sa1970 = 1 or sa3146 = 1 or sa2435 = 1 or sa2444 = 1 or sa2442 = 1 or sa2443 = 1 or sa2441 = 1 or sa3184 = 1; otherwise 0
   inputs: IL15 (activates), PDGFC (activates), Vegfc_M2 macrophage: secreted components (activates), Vegfb_M2 macrophage: secreted components (activates), IL8_M2 macrophage: secreted components (activates), VEGFa_M2 macrophage: secreted components (activates), CSF1_M2 macrophage: secreted components (activates), TGFB1_M2 macrophage: secreted components (activates)
- apoptosis_signal_phenotype: level 1 if sa2439 = 1; otherwise 0
   inputs: FASL_M2 macrophage: secreted components (activates)
- Cell chemotaxis/migration_signal_phenotype: level 1 if sa2106 = 1 or sa2279 = 1 or sa2441 = 1 or sa2442 = 1 or sa2103 = 1 or sa2065 = 1 or sa2060 = 1; otherwise 0
   inputs: CCL20 (activates), FN1 (activates), CSF1_M2 macrophage: secreted components (activates), IL8_M2 macrophage: secreted components (activates), MMP3 (activates), MMP14 (activates), MMP9 (activates)
- FASL_M2 macrophage: extracellular space: level 1 if sa2439 = 1; otherwise 0
   inputs: FASL_M2 macrophage: secreted components (activates)
- p53_phosphorylated_M2 macrophage:nucleus: level 1 if sa2127 = 1; otherwise 0
   inputs: p53_phosphorylated_M2 macrophage: cytoplasm (activates)
- mcl1: level 1 if sa2132 = 1; otherwise 0
   inputs: Mcl1_rna (activates)
- GSK3B: level 1 if sa2029 = 0 and sa2038 = 0; otherwise 0
   inputs: AKT1 (inhibits), MSK1_phosphorylated (inhibits)